ARHGAP35 (glucocorticoid receptor DNA binding factor 1)
Signalling relations curated in SPIKE. Organism: Homo sapiens.

- Upstream: ATM regulates (effect not stated) ARHGAP35 by phosphorylation [Matsuoka 2007, PMID 17525332]
- Upstream: ABL1 activates (+) ARHGAP35 by phosphorylation. Mice [Colicelli 2010, PMID 20841568] [ 0, PMID 15084284]
- Interacts with: BCL6 (Y2H) [PMID 17145710]